One subsystem of iCN900, a genome-scale metabolic model of Clostridioides difficile 630: 19 reactions and 13 genes.

- CoA + (R)-mevalonate + NAD+ → 4 H+ + Hydroxymethylglutaryl CoA + NADH in the cytosol. MVNOR, no gene assigned.
- Hydroxymethylglutaryl CoA → Acetoacetate + Acetyl-CoA in the cytosol. Hydroxymethylglutaryl-CoA lyase (EC 4.1.3.4), encoded by CD630_07970.
- 1-deoxy-D-xylulose 5-phosphate + H+ + NADPH ⇌ 2-C-methyl-D-erythritol 4-phosphate + NADP+ in the cytosol. 1-deoxy-D-xylulose reductoisomerase (EC 1.1.1.267), encoded by dxr [CD630_21300].
- 2-C-methyl-D-erythritol 4-phosphate + CTP + H+ ⇌ 4-(cytidine 5'-diphospho)-2-C-methyl-D-erythritol + Diphosphate in the cytosol. 2-C-methyl-D-erythritol 4-phosphate cytidylyltransferase (EC 2.7.7.60), encoded by ispD [CD630_00470].
- 4-(cytidine 5'-diphospho)-2-C-methyl-D-erythritol + ATP ⇌ 2-phospho-4-(cytidine 5'-diphospho)-2-C-methyl-D-erythritol + ADP + H+ in the cytosol. 4-(cytidine 5'-diphospho)-2-C-methyl-D-erythritol kinase (EC 2.7.1.148), encoded by ispE [CD630_35660].
- 2-phospho-4-(cytidine 5'-diphospho)-2-C-methyl-D-erythritol → 2-C-methyl-D-erythritol 2,4-cyclodiphosphate + CMP in the cytosol. 2-C-methyl-D-erythritol 2,4-cyclodiphosphate synthase (EC 4.6.1.12), encoded by ispF [CD630_00480].
- 2-C-methyl-D-erythritol 2,4-cyclodiphosphate + Reduced ferredoxin + H+ ⇌ Oxidized ferredoxin + 1-hydroxy-2-methyl-2-(E)-butenyl 4-diphosphate + H2O in the cytosol. MECDPDH4E, encoded by ispG [CD630_21280].
- 1-hydroxy-2-methyl-2-(E)-butenyl 4-diphosphate + H+ + NADPH → H2O + Isopentenyl diphosphate + NADP+ in the cytosol. 1-hydroxy-2-methyl-2-(E)-butenyl 4-diphosphate reductase (ipdp) (EC 1.17.1.2), encoded by ispH [CD630_18180].
- Geranyl diphosphate + Isopentenyl diphosphate ⇌ Farnesyl diphosphate + Diphosphate in the cytosol. Geranyltranstransferase (EC 2.5.1.10), encoded by ispA [CD630_12050].
- Farnesyl diphosphate + Isopentenyl diphosphate → Diphosphate + Undecaprenyl diphosphate in the cytosol. FDIPDC, encoded by uppS [CD630_21360] or uppS1 [CD630_27620].
- H2O + Undecaprenyl diphosphate ⇌ H+ + Phosphate + Undecaprenyl phosphate in the cytosol. Undecaprenyl-diphosphatase, encoded by uppP1 [CD630_13320] or uppP2 [CD630_29860].
- Farnesyl diphosphate + Isopentenyl diphosphate → Geranylgeranyl diphosphate + Diphosphate in the cytosol. Farnesyltranstransferase (EC 2.5.1.29), encoded by ispA [CD630_12050].
- Geranylgeranyl diphosphate + Isopentenyl diphosphate → All trans Pentaprenyl diphosphate + Diphosphate in the cytosol. Geranylgeranyltranstransferase (EC 2.5.1.81), encoded by ispA [CD630_12050].
- Isopentenyl diphosphate + All trans Pentaprenyl diphosphate → All trans Hexaprenyl diphosphate + Diphosphate in the cytosol. Trans pentaprenyltranstransferase (EC 2.5.1.-), no gene assigned.
- Dimethylallyl diphosphate + Isopentenyl diphosphate → Geranyl diphosphate + Diphosphate in the cytosol. Dimethylallyltranstransferase (EC 2.5.1.1), encoded by ispA [CD630_12050].
- Isopentenyl diphosphate ⇌ Dimethylallyl diphosphate in the cytosol. Isopentenyl-diphosphate D-isomerase (EC 5.3.3.2), encoded by CD630_23770.
- 1-hydroxy-2-methyl-2-(E)-butenyl 4-diphosphate + H+ + NADPH → Dimethylallyl diphosphate + H2O + NADP+ in the cytosol. 1-hydroxy-2-methyl-2-(E)-butenyl 4-diphosphate reductase (dmpp) (EC 1.17.1.2), encoded by ispH [CD630_18180].
- 1-hydroxy-2-methyl-2-(E)-butenyl 4-diphosphate + H+ + NADH → H2O + Isopentenyl diphosphate + NAD+ in the cytosol. 1-hydroxy-2-methyl-2-(E)-butenyl 4-diphosphate reductase (ipdp) (EC 1.17.1.2), encoded by ispH [CD630_18180].
- 1-hydroxy-2-methyl-2-(E)-butenyl 4-diphosphate + H+ + NADH → Dimethylallyl diphosphate + H2O + NAD+ in the cytosol. 1-hydroxy-2-methyl-2-(E)-butenyl 4-diphosphate reductase (dmpp) (EC 1.17.1.2), encoded by ispH [CD630_18180].

Subsystem: Terpenoid backbone biosynthesis